mutaxanthene A, mutaxanthene B, mutaxanthene D biosynthetic gene cluster from Streptomyces sp. NRRL F-3213 (MIBiG BGC0002137)

Organism: Streptomyces sp. NRRL F-3213 (NCBI taxon 1463846)
Biosynthetic class: PKS
Locus: NZ_JOIQ01000020.1, positions 183729-216609. Evidence linking the locus to the compound: Gene expression correlated with compound production
Annotation: completeness complete, quality questionable.

Compounds
mutaxanthene A: C22H18O10, 442.0900 Da; class Polycyclic polyketide; SMILES CCC(=O)C1=C(C(C2(CC3=C(C(=O)C4=C(C3=O)C=CC=C4O)OC2C1=O)C(=O)O)OC)O; structure evidence: NMR [doi:10.1016/j.ymben.2022.07.002]; database ids npatlas:NPA017436, pubchem:139587940
mutaxanthene B: C23H20O10, 456.1100 Da; class Polycyclic polyketide; SMILES CCC(=O)C1=C(C(C2(CC3=C(C(=O)C4=C(C3=O)C=CC=C4OC)OC2C1=O)C(=O)O)OC)O; structure evidence: NMR [doi:10.1016/j.ymben.2022.07.002]; database ids pubchem:139585953, npatlas:NPA010334
mutaxanthene D: C22H21NO9, 443.1200 Da; class Polycyclic polyketide; SMILES NC(C1=C(O)C(OC)C2(C(O)=O)CC3=C(OC2C1=O)C(C4=C(C=CC=C4O)C3=O)=O)CC; structure evidence: NMR [doi:10.1016/j.ymben.2022.07.002]

Genes, in cluster order
IF70_RS33675 (WP_037817171.1; 113 aa, - strand): PadR family transcriptional regulator
IF70_RS33680 (WP_037817174.1; 196 aa, - strand): hypothetical protein
IF70_RS33685 (WP_037817176.1; 90 aa, - strand): hypothetical protein
IF70_RS33690 (WP_037817178.1; 331 aa, - strand): acyltransferase domain-containing protein. predicted role: biosynthetic, additional; domain order PKS_AT; EC 2.3.1.-
IF70_RS33695 (WP_037817180.1; 344 aa, + strand): ketoacyl-ACP synthase III family protein. predicted role: biosynthetic; domains ksIII
IF70_RS33700 (WP_037817183.1; 257 aa, - strand): cyclase family protein. EC 3.5.-.-
IF70_RS33705 (WP_037817185.1; 249 aa, - strand): SDR family oxidoreductase. predicted role: biosynthetic, additional; domains adh_short_C2
IF70_RS33710 (WP_051729283.1; 617 aa, - strand): AMP-binding protein. predicted role: biosynthetic, additional; domain order AMP-binding
IF70_RS33715 (WP_037817187.1; 319 aa, - strand): aromatase/cyclase. predicted role: biosynthetic, additional; domain order Polyketide_cyc2 - Polyketide_cyc2
fabG (IF70_RS33720, WP_037817190.1; 261 aa, - strand): 3-oxoacyl-ACP reductase FabG. predicted role: biosynthetic, additional; domain order PKS_KR; EC 1.1.1.100
IF70_RS33725 (WP_037817193.1; 411 aa, - strand): FAD-dependent monooxygenase. predicted role: biosynthetic, additional
IF70_RS33730 (WP_037817196.1; 153 aa, + strand): nuclear transport factor 2 family protein
IF70_RS33735 (WP_051729288.1; 138 aa, + strand): nuclear transport factor 2 family protein
IF70_RS33740 (WP_037817202.1; 252 aa, - strand): SDR family oxidoreductase. predicted role: biosynthetic, additional; domain order PKS_KR
IF70_RS33745 (WP_051729290.1; 340 aa, + strand): methyltransferase. predicted role: biosynthetic, additional
IF70_RS33750 (WP_051729292.1; 509 aa, - strand): MFS transporter. predicted role: transport
IF70_RS33755 (WP_037817205.1; 85 aa, - strand): acyl carrier protein. predicted role: biosynthetic, additional; domain order ACP
IF70_RS33760 (WP_037817208.1; 401 aa, - strand): ketosynthase chain-length factor. predicted role: biosynthetic; domain order PKS_KS(Iterative-KS)
IF70_RS33765 (WP_051729294.1; 430 aa, - strand): beta-ketoacyl-[acyl-carrier-protein] synthase family protein. predicted role: biosynthetic; domain order PKS_KS(Iterative-KS); EC 2.3.1.-
IF70_RS33770 (WP_078870628.1; 695 aa, - strand): AfsR/SARP family transcriptional regulator. predicted role: regulatory
IF70_RS33775 (WP_037817213.1; 251 aa, - strand): SDR family oxidoreductase. predicted role: biosynthetic, additional; domain order PKS_KR; EC 1.-.-.-
IF70_RS33780 (WP_078870630.1; 536 aa, - strand): FAD-dependent oxidoreductase. predicted role: biosynthetic, additional; domains DAO
IF70_RS33785 (WP_037817215.1; 340 aa, - strand): methyltransferase. predicted role: biosynthetic, additional
IF70_RS33790 (WP_051729299.1; 504 aa, + strand): FAD-dependent monooxygenase. predicted role: biosynthetic, additional
IF70_RS33795 (WP_078870629.1; 1227 aa, + strand): multifunctional oxoglutarate decarboxylase/oxoglutarate dehydrogenase thiamine pyrophosphate-binding subunit/dihydrolipoyllysine-residue succinyltransferase subunit. EC 4.1.1.71
IF70_RS33800 (WP_037817217.1; 149 aa, - strand): nitroreductase family deazaflavin-dependent oxidoreductase
IF70_RS33805 (WP_078870631.1; 422 aa, + strand): FAD-dependent oxidoreductase
IF70_RS33810 (WP_037817219.1; 399 aa, + strand): MFS transporter. predicted role: transport

References: doi:10.1101/2022.01.13.476137, doi:10.1016/j.ymben.2022.07.002